VTS1 (SGD:S000005886)
Organism: Saccharomyces cerevisiae S288C
Type: Gene Ontology causal activity model

Annotated activities:
- VTS1 has RNA binding [PMID 16429156]
- VTS1 has flap-structured DNA binding [PMID 20007605]
- VTS1 acts in positive regulation of DNA metabolic process [PMID 20007605]
- VTS1 acts in nuclear-transcribed mRNA catabolic process [PMID 12858164]
- VTS1 acts in nuclear-transcribed mRNA poly(A) tail shortening [PMID 18469165]
Other statements:
- VTS1 (located in P-body) [PMID 18469165]
- VTS1 (located in cytosol) [PMID 11445562]
- VTS1 (located in nucleus) [PMID 20007605]
- nuclear-transcribed mRNA poly(A) tail shortening